# KIR2DL5A
Organism: Homo sapiens
Protein name: Killer cell immunoglobulin-like receptor 2DL5A

Ligands in cell-cell communication lists:
1. PVR (Poliovirus receptor): listed by CellPhoneDB v5, Cellinker (via LIANA), ICELLNET v2, NicheNet v2, OmniPath ligrecextra; ligand-receptor; inhibitory; HLA recognition: KIR; PMID 32822567, 35922511
2. MPZ (Myelin protein P0): listed by Cellinker (via LIANA), NicheNet v2
3. TAFA2 (Chemokine-like protein TAFA-2): listed by ConnectomeDB2025, ICELLNET v2; HLA recognition: KIR; PMID 36178190
4. VSIG4 (V-set and immunoglobulin domain-containing protein 4): listed by Cellinker (via LIANA), NicheNet v2
5. AXL (Tyrosine-protein kinase receptor UFO): listed by Cellinker (via LIANA)
6. HLA-C (HLA class I histocompatibility antigen, C alpha chain): listed by Cellinker (via LIANA)
7. LEPR (Leptin receptor): listed by Cellinker (via LIANA)
8. TNFRSF12A (Tumor necrosis factor receptor superfamily member 12A): listed by Cellinker (via LIANA)
9. VSTM2L (V-set and transmembrane domain-containing protein 2-like protein): listed by Cellinker (via LIANA)